Stxbp1 (syntaxin binding protein 1)
Mus musculus, PhosphoSitePlus regulatory sites

Protein type: Vesicle
UniProt: O08599

Modified sites with a known effect (3):
- S241 phosphorylation: DRGFDPSsPVLHELT | domain Sec1 | function: protein degradation; ubiquitination | note: endocannabinoid-induced depression of glutamate release | PMID 27056679
- Y473 phosphorylation: ERISEQTyQLSRWTP | domain Sec1 | function: protein conformation | process: exocytosis, inhibited | note: prevents SNARE assembly, inhibits SNARE-dependent membrane fusion, inhibition of synaptic transmission in neurons | PMID 29150433
- T479 phosphorylation: TYQLSRWtPIIKDIM | domain Sec1 | function: molecular association, regulation; protein processing | process: neural plasticity; apoptosis, inhibited | protein binding: APBA1 (induced); STX1A (induced) | note: induced synaptic recovery; regulates APP processing and synaptic vesicle trafficking; cell viability increased | PMID 22765017; 32081899
